Organism: Escherichia coli (strain K12)

Sub-pathway: D-glyceraldehyde 3-phosphate and pyruvate from 2-dehydro-3-deoxy-D-gluconate
Step 1 of 2: 2-dehydro-3-deoxygluconokinase, gene kdgK (b3526), UniProt P37647, EC 2.7.1.45
  2-dehydro-3-deoxy-D-gluconate + ATP = 2-dehydro-3-deoxy-6-phospho-D-gluconate + ADP + H(+) [RHEA:14797] PMID:4944816
Step 2 of 2: KHG/KDPG aldolase, gene eda (b1850), UniProt P0A955, EC 4.1.3.42, 4.1.2.14, 4.1.1.112
  2-dehydro-3-deoxy-6-phospho-D-gluconate = D-glyceraldehyde 3-phosphate + pyruvate [RHEA:17089] PMID:11342129, PMID:17962400, PMID:17981470
  (4S)-4-hydroxy-2-oxoglutarate = glyoxylate + pyruvate [RHEA:35639] PMID:1098660, PMID:4560498, PMID:1339418, PMID:7016177
  oxaloacetate + H(+) = pyruvate + CO2 [RHEA:15641] PMID:1339418, PMID:4560498
  Regulation: The formation of KHG is inhibited by halides and substrate analogs such as hydroxypyruvate, tartrate, oxalate or acetaldehyde (PubMed:7016177). KHG aldolase activity is also inhibited by bromopyruvate, which specifically esterifies Glu-45 (PubMed:1978721). Activity is partially inhibited by p-mercuriphenylsulfonate, iodoacetate and N-ethylmaleimide (PubMed:4560498).
  Location: Cytoplasm
  Function: Involved in the degradation of glucose via the Entner-Doudoroff pathway (PubMed:15659677, PubMed:1624451). Catalyzes the reversible, stereospecific retro-aldol cleavage of 2-keto-3-deoxy-6-phosphogluconate (KDPG) to pyruvate and D-glyceraldehyde-3-phosphate (PubMed:11342129, PubMed:17962400, PubMed:17981470). In vitro, can also catalyze the cleavage of 2-keto-4-hydroxy-4-(2'-pyridyl)butyrate (KHPB), 2-keto-3-deoxy-6-phosphogalactonate (KDPGal), and of the substrate analogs 2-keto-3-deoxy-gluconate (KDG) and 2-keto-4-hydroxyoctonate (KHO) (PubMed:17962400). Can accept some nucleophiles other than pyruvate, including 2-oxobutanoate, phenylpyruvate and fluorobutanoate (PubMed:17981470). In addition to its KDPG aldolase activity, catalyzes the reversible cleavage of 2-keto-4-hydroxyglutarate (KHG) to glyoxylate and pyruvate (PubMed:1098660, PubMed:1339418, PubMed:4560498, PubMed:7016177). The enzyme is stereoselective for the S-enantiomer of KHG (PubMed:1098660, PubMed:4560498). Cleavage of KHG could serve in tricarboxylic acid (TCA) cycle regulation or, when operating in the reverse direction, in the detoxification of glyoxylate (Probable). Finally, also shows a high level of oxaloacetate beta-decarboxylase activity (PubMed:1339418, PubMed:4560498). The enzyme could have several physiological roles and function as a stress response protein in addition to its role in the catabolism of sugar acids (PubMed:15659677).
  Evidence for the pathway: curator inference (PMID:15659677, PMID:1624451)

Pathway: 2-dehydro-3-deoxy-D-gluconate degradation (carbohydrate acid metabolism) in Escherichia coli (strain K12).
